BioModels MODEL1112050001: Liu2009_GlucoseMobilization_UptakeModel

Publication: PMID 19651146

This a model from the article:
A molecular mathematical model of glucose mobilization and uptake.
Liu W, Hsin C, Tang F. Math Biosci. 2009 Oct;221(2):121-9. 19651146 ,
Abstract:
A new molecular mathematical model is developed by considering the kinetics of GLUT2, GLUT3, and GLUT4, the process of glucose mobilization by glycogen phosphorylase and glycogen synthase in liver, and the dynamics of the insulin signaling pathway. The new model can qualitatively reproduce the experimental glucose and insulin data. It also enables us to use the Bendixson criterion about the existence of periodic orbits of a two-dimensional dynamical system to mathematically predict that the oscillations of glucose and insulin are not caused by liver, instead they would be caused by the mechanism of insulin secretion from pancreatic beta cells. Furthermore it enables us to conduct a parametric sensitivity analysis. The analysis shows that both glucose and insulin are most sensitive to the rate constant for conversion of PI(3,4,5)P(3) to PI(4,5)P(2), the multiplicative factor modulating the rate constant for conversion of PI(3,4,5)P(3) to PI(4,5)P(2), the multiplicative factor that modulates insulin receptor dephosphorylation rate, and the maximum velocity of GLUT4. Moreover, the sensitivity analysis predicts that an increase of the apparent velocity of GLUT4, a combination of elevated mobilization rate of GLUT4 to the plasma membrane and an extended duration of GLUT4 on the plasma membrane, will result in a decrease in the needs of plasma insulin. On the other hand, an increase of the GLUT4 internalization rate results in an elevated demand of insulin to stimulate the mobilization of GLUT4 from the intracellular store to the plasma membrane.

Compartments: cellsurface (size 1); intracellular (size 1)

Species
- plasma glucagon: symbol h1p; in cellsurface; initial 1.389e-11; fixed
- plasma insulin: symbol h2p; in cellsurface; initial 5.38e-10; fixed
- cellular glucagon: symbol h1; in cellsurface; initial 0; fixed
- glucagon receptor: symbol r1; in cellsurface; initial 0; fixed
- cellular insulin: symbol x1; in cellsurface; initial 0; fixed
- unbound insulin receptors: symbol x2; in cellsurface; initial 9e-13; fixed
- unphosphorylated once bound receptor: symbol x3; in cellsurface; initial 0; fixed
- phosphorylated twice bound receptor: symbol x4; in cellsurface; initial 0; fixed
- phosphorylated once bound receptor: symbol x5; in cellsurface; initial 0; fixed
- cell surface GLUT4: symbol x21; in cellsurface; initial 10; fixed
- plasma glucose: symbol gp; in cellsurface; initial 1935; fixed
- exogenous glucose: symbol u3; in cellsurface; initial 25.9; fixed
- unbound unphosphorylated receptor: symbol x6; in intracellular; initial 1e-13; fixed
- phosphorylated twice bound intracellular receptor: symbol x7; in intracellular; initial 0; fixed
- phosphorylated once bound intracellular receptors: symbol x8; in intracellular; initial 0; fixed
- unphosphorylated IRS1: symbol x9; in intracellular; initial 1e-12; fixed
- phosphorylated IRS1: symbol x10; in intracellular; initial 0; fixed
- unactive PI3 kinase: symbol x11; in intracellular; initial 1e-13; fixed
- IRS1-PI3 Kinase complex: symbol x12; in intracellular; initial 0; fixed
- PI(3,4,5)P3: symbol x13; in intracellular; initial 0.31; fixed
- PI(4,5)P2: symbol x14; in intracellular; initial 99.4; fixed
- PI(3,4)P2: symbol x15; in intracellular; initial 0.29; fixed
- inactive PKB: symbol x16; in intracellular; initial 100; fixed
- activated PKB: symbol x17; in intracellular; initial 0; fixed
- inactivated PKC: symbol x18; in intracellular; initial 100; fixed
- activated PKC: symbol x19; in intracellular; initial 0; fixed
- intracellular GLUT4: symbol x20; in intracellular; initial 90; fixed
-  liver glucagon: symbol gy; in intracellular; initial 200; fixed
- liver glucose: symbol gl; in intracellular; initial 0; fixed

Rules and equations
- AP = 100 / 11
- a6 = 1000 / R0
- U2 = Rm / (1 + q2 * exp(p2 * (C1 - gp)))
- U1 = Gm / (1 + q1 * exp(p1 * (gp - 1000)))
- Igs = 0.2 * x17 + 0.8 * x19
- effect = 11 * (0.2 * x17 + 0.8 * x19) / 100
- Ig4 = (2 / 3 - 4 / 96) * k28 * effect
- k27 = 10 * ln(2)
- k26 = 10 * ln(2)
- k24 = 94 / 3.1 * k9sim
- k22 = 2.5 / 7.45 * 4.16
- k14 = 0.96 * 0.001155
- k13 = 4 / 96 * 0.167
- k12 = 0.1 * k27 * (x13 - 0.31) / (3.1 - 0.31)
- k11 = 0.1 * k26 * (x13 - 0.31) / (3.1 - 0.31)
- k10 = 3.1 / 2.9 * 2.77
- k8 = 10 * 5 / 70.775 * 1e+13
- k5 = {10 * k21 if x6 + x7 + x8 > 1e-13; otherwise 60 * k21}
- k4 = 0.003 / 9
- k9bas = 0.31 / 99.4 * 94 / 3.1 * k9sim
- k9 = (k9sim - k9bas) * x12 / PI3K + k9bas
- d(h1p)/dt = (-(a1 + a2)) * h1p + U1
- d(h2p)/dt = (-(b1 + b2)) * h2p + U2
- d(h1)/dt = (-a4) * h1 * (R0 - r1) - a3 * h1 + a1 * vp * h1p / v
- d(r1)/dt = a4 * h1 * (R0 - r1) - a5 * r1
- d(x1)/dt = (-k1) * x1 * x2 - b3 * x1 + b1 * vp * h1p / v
- d(x2)/dt = k15 * x3 + k17 * PTP * x5 - k1 * x1 * x2 + k18 * x6 - k4 * x2
- d(x3)/dt = (-k15) * x3 + k1 * x1 * x2 - k3 * x3
- d(x4)/dt = k2 * x1 * x5 - k16 * x4 - k20 * x7 - k19 * x4
- d(x5)/dt = k3 * x3 + k16 * x4 - k2 * x1 * x5 - x17 * PTP * x5 + k20 * x8 - k19 * x5
- d(x21)/dt = (-k28) * x21 + (k13 + Ig4) * x20
- d(gp)/dt = -x21 * vmax4 * gp / (km4 + gp) - vmax2 * gp / (km2 + gp) - vmax3 * gp / (km3 + gp) + vmax2 * gl / (km2 + gl) + u3
- d(x6)/dt = k5 - k21 * x6 + k6 * PTP * (x7 + x8) + k4 * x2 - k18 * x6
- d(x7)/dt = k19 * x4 - k20 * x7 - k6 * PTP * x7
- d(x8)/dt = k19 * x5 - k20 * x8 - k6 * PTP * k8
- d(x9)/dt = k22 * PTP * x10 - k7 * x9 * (x4 + x5) / IRp
- d(x10)/dt = k7 * x9 * (x4 + x5) / IRp + k23 * x12 - (k22 * PTP + k8 * x11) * x10
- d(x11)/dt = k23 * x12 - k8 * x11 * x10
- d(x12)/dt = (-k23) * x12 + k8 * x11 * x10
- d(x13)/dt = k9 * x14 + k10 * x15 - (k24 * PTEN + k25 * SHIP) * x13
- d(x14)/dt = k24 * PTEN * x13 - k9 * x14
- d(x15)/dt = k25 * SHIP * x13 - k10 * x15
- d(x16)/dt = k26 * x17 - k11 * x16
- d(x17)/dt = (-k26) * x17 + k11 * x16
- d(x18)/dt = k27 * x19 - k12 * x18
- d(x19)/dt = (-k27) * x19 + k12 * x18
- d(x20)/dt = k28 * x21 - (k13 + Ig4) * x20 - k29 * x20 + k14
- d(gy)/dt = (-vmaxp) * r1 * gy / (R0 * (kmp + gy)) + vmaxs * Igs * gl / ((1 + a6 * r1) * (kms + gl))
- d(gl)/dt = -vmaxs * Igs * gl / ((1 + a6 * r1) * (kms + gl)) - vmax2 * gl / (km2 + gl) + vmaxp * r1 * gy / (R0 * (kmp + gy)) + vmax2 * gp / (km2 + gp)

Parameters
km2 = 15300; km3 = 1530; km4 = 774; kms = 67; kmp = 600; vmax2 = 50; vmax3 = 10; vmax4 = 4; vmaxs = 28.4; vmaxp = 258; R0 = 9e-13; a1 = 0.12
a2 = 0.3; a3 = 0.01; a4 = 6e+07; a5 = 0.2; b1 = 0.0151; b2 = 0.002; b3 = 0.01; v = 11; vp = 3; Gm = 2.23e-10; Rm = 4.44e-12; C1 = 1162
p1 = 0.005; p2 = 0.01594; q1 = 10; q2 = 1.85; PTP = 1; PTEN = 1; SHIP = 1; IRp = 8.97e-13; PI3K = 5e-15; k9sim = 1.39; k1 = 6e+07; k2 = 6e+07
k3 = 2500; k6 = 0.461; k7 = 4.16; k15 = 0.2; k16 = 20; k17 = 0.2; k18 = 0.003; k19 = 0.0021; k20 = 0.00021; k21 = 1.67e-18; k23 = 10; k25 = 2.77
k28 = 0.167; k29 = 0.001155